Possible Homo sapiens genes, matched automatically to the figure's text: RHO, LIMK1, SMAD4, DROSHA, TF

Caption: Signal transduction by TGF-βs and BMPs TGF-β and BMP ligands induce formation of heteromeric complex between specific Type II and Type I receptors. The Type II receptors transphosphorylate the Type I receptors and activate the Type I receptor kinases. The Type I receptor transmits the signal to the cell by phosphorylating receptor-regulated (R)-Smads, which form heteromeric complexes with Smad4 (common (Co)-Smad) and translocate in the nucleus where by interacting with other transcription factors regulate gene transcriptional responses, chromatin remodeling, and/or control of microRNA processing [‘canonical (or Smad-dependent) pathway’]. Inhibitory (I)-Smads; Smad6 and Smad7 inhibit activation of R-Smads. In addition, the activated Type I receptors can activate ‘non-canonical (or non-Smad) pathway’ via different effectors, such as extracellular signal-regulated kinases (ERK), c-Jun N-terminal kinase (JNK), p38, Rho, phosphoinositide 3-kinase (PI3K), transforming growth factor beta-activated kinase 1 (TAK1), p21 (RAC1) activated kinase 1 (PAK1), and LIM domain kinase 1 (LIMK1). CR and TF stand for chromatin remodeling protein and transcription factor, respectively.
Paper: The role of TGF-β superfamily signaling in neurological disorders. Risa Kashima, et al. Acta Biochim Biophys Sin (Shanghai). 2018 Jan;50(1):106-120. PMC5846707, Figure 1
Pathway figure: Signal transduction by TGFBs and BMPs TGFB and BMP ligands induce formation of heteromeric complex between specific Type II and Type I receptors
